Are Circulating MicroRNAs Peripheral Biomarkers for Alzheimer’s Disease?
Are Circulating MicroRNAs Peripheral Biomarkers for Alzheimer’s Disease?. Subodh Kumar, et al. Biochim Biophys Acta. ;1862(9):1617-1627. PMC5343750, Figure 1

miRNA generation pathways include both nucleus and cytoplasmic steps. To generate miRNAs, primary-miRNAs are transcribed from miRNA encoding genes using RNA polymerase II or III. The pri-miRNAs were digested by microprocessor complexes to the hair pin-loop precursor-miRNA. Pre-miRNA is transported to the cytoplasm by the exportin five transporter and processed into a miRNA duplex structure using Dicer and TAR RNA-binding proteins (TRBP). miRNA duplex is separated by helicase into one guide strand, comprised of a mature miRNA-5p or a mature miRNA-3p miRNA and one passenger strand. A passenger strand is degraded while the guide strand forms an RISC complex with Ago2 proteins and targets the 3’UTR of mRNA. The resulting miRNAs modulates gene activity.

Possible Homo sapiens genes, matched automatically to the figure's text: RAN, DROSHA, AGO2
